Celiprolol B1-Adrenergic Cardiac Muscle Relaxation Action Pathway (SMP0126652, PW128255)

Organism: Homo sapiens
Category: Metabolite Pathway / Drug Action

Description
Celiprolol is a beta-blocker for the management of hypertension and angina pectoris. It is simultaneously a selective β1 receptor antagonist, a β2 receptor partial agonist and a weak α2 receptor antagonist. The beta-2 agonist activity is thought to account for its mild vasodilating properties. It lowers blood pressure in hypertensive patients at rest and on exercise. The effects on heart rate and cardiac output are dependent on the pre-existing background level of sympathetic tone. Under conditions of stress such as exercise, celiprolol attenuates chronotropic and inotropic responses to sympathetic stimulation. However, at rest minimal impairment of cardiac function is seen. By blocking the beta-1 receptors the G signalling cascade is blocked, leading to decreased levels of intracellular calcium and muscle relaxation, therefore altering the heart rate. Celiprolol is administered as an oral capsule. Possible side effects of using celiprolol may include headache, hot flushes, dizziness, and fatigue.

Proteins
Tropomyosin alpha-1 chain (TPM1, P09493); Tropomyosin beta chain (TPM2, P07951); Beta-1 adrenergic receptor (ADRB1, P08588); Ryanodine receptor 2 (RYR2, Q92736); cAMP-dependent protein kinase type I-alpha regulatory subunit (PRKAR1A, P10644); Sodium/calcium exchanger 1 (SLC8A1, P32418); Sarcoplasmic/endoplasmic reticulum calcium ATPase 2 (ATP2A2, P16615); cAMP-dependent protein kinase catalytic subunit alpha (PRKACA, P17612)

Compounds and other labels in the diagram
Activation; Adenosine diphosphate; Adenosine triphosphate; Calcium; Epinephrine; Phosphate; Sodium; Troponin; Water

References
PMID 29126136, PMID 1672605, PMID 28742547, PMID 10441323, PMID 10441324, PMID 2844796, PMID 1374913, PMID 11241183, PMID 14702039, PMID 15046072, PMID 8809036, PMID 11159936, PMID 12891677, PMID 15048902, PMID 27729216